MIR196A2 (microRNA 196a-2)
Signalling relations curated in SPIKE. Organism: Homo sapiens.

- Member of: MIR196/F (family)